Trim21: innate immunity interactions
Curated in InnateDB. Organism: Mus musculus.

- Irf8 interacts with Trim21 (physical association). anti bait coimmunoprecipitation, macrophage, ascites, PMID 17579016; mass spectrometry studies of complexes, PMID 17579016
- Nfkb1 interacts with Trim21 (transcriptional regulation; Trim21 dna). chromatin immunoprecipitation assay, monocyte, bone marrow, PMID 21343618
- Sqstm1 interacts with Trim21 (physical association). anti tag coimmunoprecipitation, kidney cell line, PMID 19201866
- Stat2 interacts with Trim21 (physical association; Stat2 dna, Trim21 dna). chromatin immunoprecipitation assay, monocyte, bone marrow, PMID 21343618